Acyl-CoA synthetase short-chain family member 3, mitochondrial (ACSS3, UniProt Q9H6R3)

Organism: Homo sapiens
EC: 6.2.1.1

Reactions catalysed
Propinol adenylate <=> Propionic acid + Adenosine monophosphate
Propinol adenylate + Adenosine triphosphate + Pantetheine <=> Propionyl-CoA + Adenosine monophosphate + Pyrophosphate
Propinol adenylate <=> Propionic acid
Caproic acid + Adenosine triphosphate + Coenzyme A => Hexanoyl-CoA + Adenosine monophosphate + Pyrophosphate

Function
Activates acetate so that it can be used for lipid synthesis or for energy generation (By similarity).